MNXR100698: L hydroxyproline reductase NAD

Reaction: NADH + (3R,5S)-1-pyrroline-3-hydroxy-5-carboxylate + 2 H(+) = trans-4-hydroxy-L-proline + NAD(+)
Mass and charge balanced.
EC numbers: 1.5.1.12 (Transferred entry: 1.2.1.88); 1.5.1.2 (pyrroline-5-carboxylate reductase)

The same reaction in each source database:
- BiGG HPROa (L hydroxyproline reductase NAD): Nicotinamide adenine dinucleotide + Trans 4 Hydroxy L proline C5H9NO3 = 2 H+ + Nicotinamide adenine dinucleotide - reduced + L 1 Pyrroline 3 hydroxy 5 carboxylate C5H6NO3
- BiGG HPROx (Trans-4-Hydroxy-L-proline:NAD+ 5-oxidoreductase Arginine and proline metabolism): 2 H+ + Nicotinamide adenine dinucleotide - reduced + L 1 Pyrroline 3 hydroxy 5 carboxylate C5H6NO3 = Nicotinamide adenine dinucleotide + Trans 4 Hydroxy L proline C5H9NO3
- BiGG HPROxm (L hydroxyproline dehydrogenase NAD mitochondrial): L 1 Pyrroline 3 hydroxy 5 carboxylate C5H6NO3 + 2 H+ + Nicotinamide adenine dinucleotide - reduced = Trans 4 Hydroxy L proline C5H9NO3 + Nicotinamide adenine dinucleotide
- BiGG PY5CCR: Nicotinamide adenine dinucleotide + Trans 4 Hydroxy L proline C5H9NO3 = Nicotinamide adenine dinucleotide - reduced + L 1 Pyrroline 3 hydroxy 5 carboxylate C5H6NO3
- KEGG R03291 (trans-4-hydroxy-L-proline:NAD+ 5-oxidoreductase): Hydroxyproline + NAD+ <=> L-1-Pyrroline-3-hydroxy-5-carboxylate + NADH + H+
- ModelSEED rxn02356 (trans-4-Hydroxy-L-proline:NAD+ 5-oxidoreductase; L-hydroxyproline dehydrogenase (NAD); L-hydroxyproline reductase (NAD); L-hydroxyprolineoxidase-NAD; L-hydroxyprolinereductase-NAD; Pyrroline-5-carboxylate reductase; R03291): NAD + trans-4-Hydroxy-L-proline = NADH + 2 H+ + 3-Hydroxy-L-1-pyrroline-5-carboxylate
- ModelSEED rxn30397 (L-hydroxyproline dehydrogenase (NAD), mitochondrial; HPROxm; L-hydroxyproline dehydrogenase (NAD); L-hydroxyproline reductase (NAD); L-hydroxyprolineoxidase-NAD; L-hydroxyprolinereductase-NAD; Pyrroline-5-carboxylate reductase; trans-4-Hydroxy-L-proline:NAD+ 5-oxidoreductase): NAD + trans-4-Hydroxy-L-proline = NADH + 2 H+ + 3-Hydroxy-L-1-pyrroline-5-carboxylate
